Peptidoglycan biosynthesis in Mycobacterium sp. (strain JLS)

Class: Cell wall biogenesis

Member: D-alanine--D-alanine ligase, gene ddl (Mjls_1909), UniProt A3PXS0, EC 6.3.2.4
  2 D-alanine + ATP = D-alanyl-D-alanine + ADP + phosphate + H(+) [RHEA:11224]
  Cofactors: Mg(2+), Mn(2+)
  Location: Cytoplasm
  Function: Cell wall formation.
  Evidence for the pathway: by sequence model
Member: Phospho-N-acetylmuramoyl-pentapeptide-transferase, gene mraY (Mjls_3270), UniProt A3Q1M1, EC 2.7.8.13
  UDP-N-acetyl-alpha-D-muramoyl-L-alanyl-gamma-D-glutamyl-meso-2,6-diaminopimeloyl-D-alanyl-D-alanine + di-trans,octa-cis-undecaprenyl phosphate = di-trans,octa-cis-undecaprenyl diphospho-N-acetyl-alpha-D-muramoyl-L-alanyl-D-glutamyl-meso-2,6-diaminopimeloyl-D-alanyl-D-alanine + UMP [RHEA:28386]
  Cofactors: Mg(2+)
  Location: Cell membrane; Multi-pass membrane protein
  Function: Catalyzes the initial step of the lipid cycle reactions in the biosynthesis of the cell wall peptidoglycan: transfers peptidoglycan precursor phospho-MurNAc-pentapeptide from UDP-MurNAc-pentapeptide onto the lipid carrier undecaprenyl phosphate, yielding undecaprenyl-pyrophosphoryl-MurNAc-pentapeptide, known as lipid I.
  Evidence for the pathway: by sequence model
Member: UDP-N-acetylenolpyruvoylglucosamine reductase, gene murB (Mjls_0646), UniProt A3PU80, EC 1.3.1.98
  UDP-N-acetyl-alpha-D-muramate + NADP(+) = UDP-N-acetyl-3-O-(1-carboxyvinyl)-alpha-D-glucosamine + NADPH + H(+) [RHEA:12248]
  Cofactors: FAD
  Location: Cytoplasm
  Function: Cell wall formation.
  Evidence for the pathway: by sequence model
Member: UDP-N-acetylmuramate--L-alanine ligase, gene murC (Mjls_3266), UniProt A3Q1L7, EC 6.3.2.8
  UDP-N-acetyl-alpha-D-muramate + L-alanine + ATP = UDP-N-acetyl-alpha-D-muramoyl-L-alanine + ADP + phosphate + H(+) [RHEA:23372]
  Location: Cytoplasm
  Evidence for the pathway: by sequence model
Member: UDP-N-acetylglucosamine--N-acetylmuramyl-(pentapeptide) pyrophosphoryl-undecaprenol N-acetylglucosamine transferase, gene murG (Mjls_3267), UniProt A3Q1L8, EC 2.4.1.227
  di-trans,octa-cis-undecaprenyl diphospho-N-acetyl-alpha-D-muramoyl-L-alanyl-D-glutamyl-meso-2,6-diaminopimeloyl-D-alanyl-D-alanine + UDP-N-acetyl-alpha-D-glucosamine = di-trans,octa-cis-undecaprenyl diphospho-[N-acetyl-alpha-D-glucosaminyl-(1->4)]-N-acetyl-alpha-D-muramoyl-L-alanyl-D-glutamyl-meso-2,6-diaminopimeloyl-D-alanyl-D-alanine + UDP + H(+) [RHEA:31227]
  Location: Cell membrane; Peripheral membrane protein; Cytoplasmic side
  Function: Cell wall formation. Catalyzes the transfer of a GlcNAc subunit on undecaprenyl-pyrophosphoryl-MurNAc-pentapeptide (lipid intermediate I) to form undecaprenyl-pyrophosphoryl-MurNAc-(pentapeptide)GlcNAc (lipid intermediate II).
  Evidence for the pathway: by sequence model
